Curated chemical-gene interactions, Comparative Toxicogenomics Database (part 3 of 3)
Organism: Rattus norvegicus

- Sulfasalazine inhibits the reaction [the compound results in increased secretion of TNF protein] (PMID 17449585)
- Sulfur Dioxide inhibits the reaction [the compound results in increased expression of TNF mRNA] (PMID 30503585)
- Sulfur Dioxide inhibits the reaction [the compound results in increased expression of TNF protein] (PMID 30503585)
- Telmisartan inhibits the reaction [the compound results in increased expression of TNF protein] (PMID 24831514)
- Sulfur Dioxide inhibits the reaction [the compound results in increased phosphorylation of and results in increased activity of TP53 protein] (PMID 30503585)
- the compound results in increased phosphorylation of and results in increased activity of TP53 protein (PMID 30503585)
- bergenin inhibits the reaction [the compound results in increased expression of TRIP4 protein] (PMID 30365937)
- Topiramate inhibits the reaction [the compound results in decreased expression of TRPV1 mRNA] (PMID 21849664)
- Hydroxamic Acids analog promotes the reaction [the compound results in increased expression of VCAM1 mRNA] (PMID 30503585)
- Resveratrol inhibits the reaction [the compound results in increased expression of VCAM1 protein] (PMID 22029500)
- Sulfur Dioxide inhibits the reaction [the compound results in increased expression of VCAM1 mRNA] (PMID 30503585)
- Ampicillin inhibits the reaction [Aspirin promotes the reaction [the compound results in increased expression of VEGFA mRNA]] (PMID 21893697)
- Ampicillin inhibits the reaction [Celecoxib promotes the reaction [the compound results in increased expression of VEGFA mRNA]] (PMID 21893697)
- Aspirin promotes the reaction [the compound results in increased expression of VEGFA mRNA] (PMID 21893697)
- Celecoxib promotes the reaction [the compound results in increased expression of VEGFA mRNA] (PMID 21893697)

Effects on cell and tissue processes:
- the compound results in increased 11-beta-hydroxysteroid dehydrogenase [NAD(P)] activity, in Spleen (PMID 21513799)
- the compound results in increased 11-beta-hydroxysteroid dehydrogenase [NAD(P)] activity, in Mesentery, Lymph Nodes (PMID 21513799)
- Losartan inhibits the reaction [the compound results in increased apoptotic process], in Pancreas, Acinar Cells (PMID 15502641)
- Telmisartan inhibits the reaction [the compound results in increased apoptotic process], in Colon (PMID 24831514)
- the compound results in increased apoptotic process, in Pancreas, Acinar Cells (PMID 15502641)
- the compound results in increased apoptotic process, in Colon (PMID 24831514)
- the compound affects bile acid secretion, in Liver (PMID 10845656)
- [1,2-Dimethylhydrazine co-treated with the compound] affects cell population proliferation, in Colon (PMID 30194994)
- Plant Preparations affects the reaction [[1,2-Dimethylhydrazine co-treated with the compound] affects cell population proliferation], in Colon (PMID 30194994)
- geraniol inhibits the reaction [the compound results in decreased cell redox homeostasis], in Colon (PMID 26165751)
- geraniol inhibits the reaction [[the compound results in decreased cell redox homeostasis] which results in decreased abundance of Antioxidants], in Colon (PMID 26165751)
- Sulfasalazine inhibits the reaction [the compound results in decreased cell redox homeostasis], in Colon (PMID 26165751)
- Sulfasalazine inhibits the reaction [[the compound results in decreased cell redox homeostasis] which results in decreased abundance of Antioxidants], in Colon (PMID 26165751)
- the compound results in decreased cell redox homeostasis, in Colon (PMID 26165751)
- [the compound results in decreased cell redox homeostasis] which results in decreased abundance of Antioxidants, in Colon (PMID 26165751)
- Telmisartan inhibits the reaction [the compound results in increased detection of oxidative stress], in Colon (PMID 24831514)
- the compound results in increased detection of oxidative stress, in Colon (PMID 24831514)
- 4-methylesculetin inhibits the reaction [[the compound results in decreased glutathione biosynthetic process] which results in decreased abundance of Glutathione], in Colon (PMID 31669340)
- Acetylcysteine inhibits the reaction [[the compound co-treated with Ethanol] results in decreased glutathione biosynthetic process], in Intestinal Mucosa (PMID 10830784)
- Ciprofloxacin inhibits the reaction [the compound results in decreased glutathione biosynthetic process], in Ileum (PMID 24101390)
- Ciprofloxacin inhibits the reaction [the compound results in decreased glutathione biosynthetic process], in Colon (PMID 24101390)
- Isatin inhibits the reaction [the compound results in decreased glutathione biosynthetic process], in Intestinal Mucosa (PMID 24316276)
- Rifampin inhibits the reaction [the compound results in decreased glutathione biosynthetic process], in Colon (PMID 24101390)
- Rifampin inhibits the reaction [the compound results in decreased glutathione biosynthetic process], in Ileum (PMID 24101390)
- Sulfasalazine inhibits the reaction [the compound results in decreased glutathione biosynthetic process], in Colon (PMID 25727887)
- [the compound co-treated with Ethanol] results in decreased glutathione biosynthetic process, in Intestinal Mucosa (PMID 10830784)
- the compound results in decreased glutathione biosynthetic process, in Intestinal Mucosa (PMID 24316276)
- the compound results in decreased glutathione biosynthetic process, in Colon (PMID 24101390, 25727887, 31669340)
- the compound results in decreased glutathione biosynthetic process, in Ileum (PMID 24101390)
- [the compound results in decreased glutathione biosynthetic process] which results in decreased abundance of Glutathione, in Colon (PMID 31669340)
- Hydroxamic Acids analog promotes the reaction [the compound results in decreased glutathione derivative biosynthetic process], in Colon (PMID 30503585)
- Sulfur Dioxide inhibits the reaction [the compound results in decreased glutathione derivative biosynthetic process], in Colon (PMID 30503585)
- the compound results in decreased glutathione derivative biosynthetic process, in Colon (PMID 30503585)
- cinnamaldehyde inhibits the reaction [[the compound affects glutathione metabolic process] which results in decreased abundance of Glutathione], in Colon (PMID 33522063)
- dapagliflozin inhibits the reaction [[the compound affects glutathione metabolic process] which results in decreased abundance of Glutathione], in Colon (PMID 33412153)
- hesperetin inhibits the reaction [[the compound affects glutathione metabolic process] which results in decreased abundance of Glutathione], in Colon (PMID 33522063)
- Hydroxamic Acids analog promotes the reaction [the compound results in increased glutathione metabolic process], in Colon (PMID 30503585)
- Hydroxamic Acids analog promotes the reaction [[the compound results in increased glutathione metabolic process] which results in decreased abundance of Glutathione], in Colon (PMID 30503585)
- Mesalamine inhibits the reaction [[the compound affects glutathione metabolic process] which results in decreased abundance of Glutathione], in Colon (PMID 33412153)
- Sulfur Dioxide inhibits the reaction [the compound results in increased glutathione metabolic process], in Colon (PMID 30503585)
- Sulfur Dioxide inhibits the reaction [[the compound results in increased glutathione metabolic process] which results in decreased abundance of Glutathione], in Colon (PMID 30503585)
- the compound affects glutathione metabolic process, in Colon (PMID 33412153, 33522063)
- [the compound affects glutathione metabolic process] which results in decreased abundance of Glutathione, in Colon (PMID 33412153, 33522063)
- the compound results in increased glutathione metabolic process, in Colon (PMID 30503585)
- [the compound results in increased glutathione metabolic process] which results in decreased abundance of Glutathione, in Colon (PMID 30503585)
- 4-methylesculetin inhibits the reaction [the compound results in increased glutathione peroxidase activity], in Colon (PMID 31669340)
- dapagliflozin inhibits the reaction [the compound results in decreased glutathione peroxidase activity], in Colon (PMID 33412153)
- Isatin inhibits the reaction [the compound results in increased glutathione peroxidase activity], in Intestinal Mucosa (PMID 24316276)
- Mesalamine inhibits the reaction [the compound results in decreased glutathione peroxidase activity], in Colon (PMID 33412153)
- Telmisartan inhibits the reaction [the compound results in decreased glutathione peroxidase activity], in Colon (PMID 24831514)
- the compound results in decreased glutathione peroxidase activity, in Colon (PMID 24831514, 33412153)
- the compound results in increased glutathione peroxidase activity, in Intestinal Mucosa (PMID 24316276)
- the compound results in increased glutathione peroxidase activity, in Colon (PMID 31669340)
- 4-methylesculetin inhibits the reaction [the compound results in decreased glutathione transferase activity], in Colon (PMID 31669340)
- the compound results in decreased glutathione transferase activity, in Colon (PMID 31669340)
- 1-((5-chloro-1H-indol-2-yl)carbonyl)-4-methylpiperazine inhibits the reaction [the compound results in increased histamine secretion], in Colon (PMID 24561612)
- the compound results in increased histamine secretion, in Colon (PMID 24561612)
- cinnamaldehyde inhibits the reaction [the compound results in increased inflammatory response], in Colon (PMID 33522063)
- dapagliflozin inhibits the reaction [the compound results in increased inflammatory response], in Colon (PMID 33412153)
- hesperetin inhibits the reaction [the compound results in increased inflammatory response], in Colon (PMID 33522063)
- Mesalamine inhibits the reaction [the compound results in increased inflammatory response], in Colon (PMID 33412153)
- the compound results in increased inflammatory response, in Colon (PMID 30365937, 31669340, 33412153)
- iberogast analog inhibits the reaction [the compound inhibits the reaction [Acetylcholine results in increased intestine smooth muscle contraction]], in Ileum (PMID 19196500)
- iberogast analog inhibits the reaction [the compound inhibits the reaction [Acetylcholine results in increased intestine smooth muscle contraction]], in Jejunum (PMID 19196500)
- iberogast inhibits the reaction [the compound inhibits the reaction [Acetylcholine results in increased intestine smooth muscle contraction]], in Ileum (PMID 19196500)
- iberogast inhibits the reaction [the compound inhibits the reaction [Acetylcholine results in increased intestine smooth muscle contraction]], in Jejunum (PMID 19196500)
- the compound inhibits the reaction [Acetylcholine results in increased intestine smooth muscle contraction], in Ileum (PMID 19196500)
- the compound inhibits the reaction [Acetylcholine results in increased intestine smooth muscle contraction], in Jejunum (PMID 19196500)
- the compound results in decreased intestine smooth muscle contraction, in Colon (PMID 17131044)
- bergenin inhibits the reaction [the compound results in increased leukocyte migration involved in inflammatory response], in Colon (PMID 30365937)
- oxymatrine inhibits the reaction [the compound results in increased leukocyte migration involved in inflammatory response], in Colon (PMID 35290143)
- Sulfasalazine inhibits the reaction [the compound results in increased leukocyte migration involved in inflammatory response], in Colon (PMID 35290143)
- Telmisartan inhibits the reaction [the compound results in increased leukocyte migration involved in inflammatory response], in Colon (PMID 24831514)
- the compound results in increased leukocyte migration involved in inflammatory response, in Colon (PMID 11504810, 24831514, 30365937)
- dapagliflozin inhibits the reaction [[the compound affects lipid catabolic process] which results in increased abundance of Malondialdehyde], in Colon (PMID 33412153)
- Inosine Monophosphate inhibits the reaction [the compound results in increased lipid catabolic process], in Colon (PMID 20868668)
- Mesalamine inhibits the reaction [[the compound affects lipid catabolic process] which results in increased abundance of Malondialdehyde], in Colon (PMID 33412153)
- Methylene Blue inhibits the reaction [[the compound results in increased lipid catabolic process] which results in increased abundance of Malondialdehyde], in Colon (PMID 31428839)
- [potassium oxonate co-treated with Inosine Monophosphate] inhibits the reaction [the compound results in increased lipid catabolic process], in Colon (PMID 20868668)
- potassium oxonate inhibits the reaction [the compound results in increased lipid catabolic process], in Colon (PMID 20868668)
- SCH 442416 inhibits the reaction [Inosine Monophosphate inhibits the reaction [the compound results in increased lipid catabolic process]], in Colon (PMID 20868668)
- Sulfasalazine inhibits the reaction [[the compound results in increased lipid catabolic process] which results in increased abundance of Malondialdehyde], in Colon (PMID 31428839)
- the compound affects lipid catabolic process, in Colon (PMID 33412153)
- [the compound affects lipid catabolic process] which results in increased abundance of Malondialdehyde, in Colon (PMID 33412153)
- the compound results in increased lipid catabolic process, in Colon (PMID 20868668, 31428839)
- [the compound results in increased lipid catabolic process] which results in increased abundance of Malondialdehyde, in Colon (PMID 31428839)
- geraniol inhibits the reaction [the compound results in increased lipid oxidation], in Colon (PMID 26165751)
- geraniol inhibits the reaction [[the compound results in increased lipid oxidation] which results in increased abundance of Malondialdehyde], in Colon (PMID 26165751)
- Sulfasalazine inhibits the reaction [the compound results in increased lipid oxidation], in Colon (PMID 26165751)
- Sulfasalazine inhibits the reaction [[the compound results in increased lipid oxidation] which results in increased abundance of Malondialdehyde], in Colon (PMID 26165751)
- the compound results in increased lipid oxidation, in Colon (PMID 26165751)
- [the compound results in increased lipid oxidation] which results in increased abundance of Malondialdehyde, in Colon (PMID 26165751)
- the compound results in increased mast cell activation, in Urinary Bladder (PMID 17385238)
- cinnamaldehyde inhibits the reaction [the compound results in increased necrotic cell death], in Colon (PMID 33522063)
- hesperetin inhibits the reaction [the compound results in increased necrotic cell death], in Colon (PMID 33522063)
- the compound results in increased necrotic cell death, in Colon (PMID 33522063)
- Sulfur Dioxide inhibits the reaction [the compound results in increased negative regulation of organ growth], in Spleen (PMID 30503585)
- the compound results in increased negative regulation of organ growth, in Spleen (PMID 30503585)
- Ciprofloxacin inhibits the reaction [the compound results in increased neutrophil migration], in Colon (PMID 24101390)
- Ciprofloxacin inhibits the reaction [the compound results in increased neutrophil migration], in Ileum (PMID 24101390)
- Rifampin inhibits the reaction [the compound results in increased neutrophil migration], in Colon (PMID 24101390)
- Rifampin inhibits the reaction [the compound results in increased neutrophil migration], in Ileum (PMID 24101390)
- Spironolactone inhibits the reaction [the compound results in increased neutrophil migration], in Colon (PMID 24101390)
- Spironolactone inhibits the reaction [the compound results in increased neutrophil migration], in Ileum (PMID 24101390)
- the compound results in increased neutrophil migration, in Colon (PMID 10845656, 24101390, 25727887)
- the compound results in increased neutrophil migration, in Ileum (PMID 24101390)
- Iridoid Glycosides inhibits the reaction [the compound results in increased nitric oxide biosynthetic process], in Colon (PMID 21070844)
- Sulfasalazine inhibits the reaction [the compound results in decreased nitric oxide biosynthetic process], in Colon (PMID 25727887)
- Sulfasalazine inhibits the reaction [the compound results in increased nitric oxide biosynthetic process], in Colon (PMID 21070844)
- Telmisartan inhibits the reaction [the compound results in increased nitric oxide biosynthetic process], in Colon (PMID 24831514)
- the compound results in decreased nitric oxide biosynthetic process, in Colon (PMID 25727887)
- the compound results in increased nitric oxide biosynthetic process, in Colon (PMID 21070844, 24831514)
- cinnamaldehyde inhibits the reaction [[the compound affects nitric oxide metabolic process] which results in increased abundance of Nitric Oxide], in Colon (PMID 33522063)
- hesperetin inhibits the reaction [[the compound affects nitric oxide metabolic process] which results in increased abundance of Nitric Oxide], in Colon (PMID 33522063)
- the compound affects nitric oxide metabolic process, in Colon (PMID 33522063)
- [the compound affects nitric oxide metabolic process] which results in increased abundance of Nitric Oxide, in Colon (PMID 33522063)
- geraniol inhibits the reaction [the compound results in increased positive regulation of apoptotic process], in Colon (PMID 26165751)
- Hydroxamic Acids analog promotes the reaction [the compound results in increased positive regulation of apoptotic process], in Colon (PMID 30503585)
- Sulfasalazine inhibits the reaction [the compound results in increased positive regulation of apoptotic process], in Colon (PMID 26165751)
- Sulfur Dioxide inhibits the reaction [the compound results in increased positive regulation of apoptotic process], in Colon (PMID 30503585)
- the compound results in increased positive regulation of apoptotic process, in Colon (PMID 26165751, 30503585)
- Sulfur Dioxide inhibits the reaction [the compound results in increased positive regulation of autophagy], in Colon (PMID 30503585)
- the compound results in increased positive regulation of autophagy, in Colon (PMID 30503585)
- geraniol inhibits the reaction [the compound results in increased positive regulation of cellular extravasation], in Colon, Leukocytes (PMID 26165751)
- Sulfasalazine inhibits the reaction [the compound results in increased positive regulation of cellular extravasation], in Colon, Leukocytes (PMID 26165751)
- Sulfur Dioxide inhibits the reaction [the compound results in increased positive regulation of cellular extravasation], in Colon, Leukocytes (PMID 30503585)
- the compound results in increased positive regulation of cellular extravasation, in Colon, Leukocytes (PMID 26165751, 30503585)
- geraniol inhibits the reaction [the compound results in increased positive regulation of nitric oxide biosynthetic process], in Colon (PMID 26165751)
- Hydroxamic Acids analog promotes the reaction [the compound results in increased positive regulation of nitric oxide biosynthetic process], in Colon (PMID 30503585)
- Sulfasalazine inhibits the reaction [the compound results in increased positive regulation of nitric oxide biosynthetic process], in Colon (PMID 26165751)
- Sulfur Dioxide inhibits the reaction [the compound results in increased positive regulation of nitric oxide biosynthetic process], in Colon (PMID 30503585)
- the compound results in increased positive regulation of nitric oxide biosynthetic process, in Colon (PMID 26165751, 30503585)
- geraniol inhibits the reaction [the compound results in increased positive regulation of p38MAPK cascade], in Colon, Leukocytes (PMID 26165751)
- Sulfasalazine inhibits the reaction [the compound results in increased positive regulation of p38MAPK cascade], in Colon, Leukocytes (PMID 26165751)
- [the compound results in increased positive regulation of p38MAPK cascade] which results in increased abundance of Dinoprostone, in Colon, Leukocytes (PMID 26165751)
- geraniol inhibits the reaction [the compound results in increased positive regulation of prostaglandin biosynthetic process], in Colon, Leukocytes (PMID 26165751)
- geraniol inhibits the reaction [[the compound results in increased positive regulation of prostaglandin biosynthetic process] which results in increased abundance of Dinoprostone], in Colon, Leukocytes (PMID 26165751)
- Sulfasalazine inhibits the reaction [the compound results in increased positive regulation of prostaglandin biosynthetic process], in Colon, Leukocytes (PMID 26165751)
- Sulfasalazine inhibits the reaction [[the compound results in increased positive regulation of prostaglandin biosynthetic process] which results in increased abundance of Dinoprostone], in Colon, Leukocytes (PMID 26165751)
- the compound results in increased positive regulation of prostaglandin biosynthetic process, in Colon, Leukocytes (PMID 26165751)
- [the compound results in increased positive regulation of prostaglandin biosynthetic process] which results in increased abundance of Dinoprostone, in Colon, Leukocytes (PMID 26165751)
- Sulfur Dioxide inhibits the reaction [the compound results in increased positive regulation of protein import into nucleus], in Colon (PMID 30503585)
- Sulfur Dioxide inhibits the reaction [[the compound results in increased positive regulation of protein import into nucleus] which affects the localization of RELA protein modified form], in Colon (PMID 30503585)
- the compound results in increased positive regulation of protein import into nucleus, in Colon (PMID 30503585)
- [the compound results in increased positive regulation of protein import into nucleus] which affects the localization of RELA protein modified form, in Colon (PMID 30503585)
- Sulfur Dioxide inhibits the reaction [the compound results in increased positive regulation of response to endoplasmic reticulum stress], in Colon (PMID 30503585)
- the compound results in increased positive regulation of response to endoplasmic reticulum stress, in Colon (PMID 30503585)
- the compound affects prostaglandin production involved in inflammatory response, in Ileum (PMID 25526689)
- the compound results in increased prostaglandin production involved in inflammatory response, in Mesentery, Lymphatic Vessels (PMID 25526689)
- [Hydroxamic Acids analog results in increased response to toxic substance] which results in increased susceptibility to the compound, in Colon (PMID 30503585)
- Sulfur Dioxide inhibits the reaction [the compound results in decreased sulfur compound biosynthetic process], in Colon (PMID 30503585)
- Sulfur Dioxide inhibits the reaction [[the compound results in decreased sulfur compound biosynthetic process] which results in decreased chemical synthesis of Sulfur Dioxide], in Colon (PMID 30503585)
- the compound results in decreased sulfur compound biosynthetic process, in Colon (PMID 30503585)
- [the compound results in decreased sulfur compound biosynthetic process] which results in decreased chemical synthesis of Sulfur Dioxide, in Colon (PMID 30503585)
- Ciprofloxacin inhibits the reaction [the compound results in increased superoxide anion generation], in Ileum (PMID 24101390)
- Ciprofloxacin inhibits the reaction [the compound results in increased superoxide anion generation], in Colon (PMID 24101390)
- Rifampin inhibits the reaction [the compound results in increased superoxide anion generation], in Colon (PMID 24101390)
- Rifampin inhibits the reaction [the compound results in increased superoxide anion generation], in Ileum (PMID 24101390)
- Spironolactone inhibits the reaction [the compound results in increased superoxide anion generation], in Colon (PMID 24101390)
- Spironolactone inhibits the reaction [the compound results in increased superoxide anion generation], in Ileum (PMID 24101390)
- the compound results in increased superoxide anion generation, in Ileum (PMID 24101390)
- the compound results in increased superoxide anion generation, in Colon (PMID 24101390)
- cinnamaldehyde inhibits the reaction [the compound results in decreased superoxide dismutase activity], in Colon (PMID 33522063)
- hesperetin inhibits the reaction [the compound results in decreased superoxide dismutase activity], in Colon (PMID 33522063)
- Isatin inhibits the reaction [the compound results in decreased superoxide dismutase activity], in Intestinal Mucosa (PMID 24316276)
- Methylene Blue inhibits the reaction [the compound results in increased superoxide dismutase activity], in Colon (PMID 31428839)
- Sulfasalazine inhibits the reaction [the compound results in increased superoxide dismutase activity], in Colon (PMID 31428839)
- Telmisartan inhibits the reaction [the compound results in decreased superoxide dismutase activity], in Colon (PMID 24831514)
- the compound results in decreased superoxide dismutase activity, in Intestinal Mucosa (PMID 24316276)
- the compound results in decreased superoxide dismutase activity, in Colon (PMID 24831514, 31669340, 33522063)
- the compound results in increased superoxide dismutase activity, in Colon (PMID 31428839)

Compound: Trinitrobenzenesulfonic Acid (MeSH D014302)
